OR10J3 (olfactory receptor, family 10, subfamily J, member 3)
Signalling relations curated in SPIKE. Organism: Homo sapiens.

Member of: Olfactory receptors-F10 (family)